Organism: Oryza sativa
Source: GreenCells
Tissue: root

Markers from single-cell data (lncRNA) (55):
- OSAT_LNC000789
- OSAT_LNC001628
- XLOC_001057
- OSAT_LNC000862
- OSAT_LNC001378
- OSAT_LNC000124
- OSAT_LNC000222
- OSAT_LNC000524
- XLOC_000083
- OSAT_LNC000432
- XLOC_002234
- OSAT_LNC001731
- XLOC_001613
- XLOC_002350
- OSAT_LNC000157
- OSAT_LNC001233
- LOC_Os11r13132
- OSAT_LNC000040
- XLOC_001766
- OSAT_LNC000345
- OSAT_LNC000109
- OSAT_LNC001919
- XLOC_000058
- OSAT_LNC000050
- OSAT_LNC001858
- OSAT_LNC000899
- OSAT_LNC000229
- XLOC_001986
- OSAT_LNC000130
- XLOC_000497
- XLOC_000001
- OSAT_LNC001465
- LOC_Os04r24515
- OSAT_LNC001481
- XLOC_000221
- OSAT_LNC000579
- OSAT_LNC001475
- OSAT_LNC000630
- XLOC_001002
- XLOC_000710
- LOC_Os01r41043
- LOC_Os12r26473
- XLOC_000835
- XLOC_000451
- LOC_Os06r39902
- OSAT_LNC000507
- XLOC_001532
- OSAT_LNC001862
- OSAT_LNC000262
- OSAT_LNC001212
- OSAT_LNC001153
- XLOC_000995
- XLOC_000246
- OSAT_LNC000993
- XLOC_001187

Cell type: Root hair cell, root
